Biosynthetic pathway of chlorogenic acids
Transcriptomic and metabolomic analyses provide insights into the biosynthesis of chlorogenic acids in Lonicera macranthoides Hand.-Mazz. Yuan Pan, et al. PLoS One. 2021;16(5):e0251390. PMC8153468, F7

(a): Metabolic pathway map of integrative chlorogenic acids biosynthesis in L. macranthoides. Red indicates an increase in content, and the blue indicates a decrease in content. (b): Heat map of changes in transcripts in chlorogenic acids biosynthesis. (c): Heat map of changes in metabolites in chlorogenic acids biosynthesis. Upregulated (red) and downregulated (green) genes and metabolites are indicated. Ft indicates the flowering type, Bt indicates closed bud type and Bt1000 indicates MeJA-treated closed bud type.

Candidate Homo sapiens genes, from OCR of the figure and alias matching: PAM, LRIT1, SHCBP1, HPV18I2, BIRC6-AS1, CTSC
